Itga9 (MGI:MGI:104756)
Organism: Mus musculus
Type: Gene Ontology causal activity model

Annotated activities:
- Itga9 acts causally upstream of or within cell adhesion [sequence orthology: GO_REF:0000008]
- Itga9 acts causally upstream of or within neutrophil chemotaxis (results in movement of mature neutrophil) [genetic interaction: PMID 21321126]
Other statements:
- Itga9 (located in basal plasma membrane (part of basal cell; part of cornea epithelium)) [direct assay: PMID 7534781]